Reaction: D-alanine + a holo [D-alanyl carrier protein] + ATP = diphosphate + a D-alanyl-[D-alanyl carrier protein] + AMP
Mass and charge balanced.
Compounds:
- D-alanine (MNXM1105731; chebi:57416), C3H7NO2, charge 0, SMILES C[C@@H]([NH3+])C(=O)[O-]
- a holo [D-alanyl carrier protein] (MNXM163713; metacycM:D-alanine-carrier-protein), C14H25N3O8PS*2, charge -1, SMILES [*]N[C@@H](COP(=O)([O-])OCC(C)(C)[C@@H](O)C(=O)NCCC(=O)NCCS)C([*])=O
- ATP (MNXM3; chebi:30616), C10H12N5O13P3, charge -4, SMILES NC1=NC=NC2=C1N=CN2[C@@H]1O[C@H](COP(=O)([O-])OP(=O)([O-])OP(=O)([O-])[O-])[C@@H](O)[C@H]1O
- diphosphate (MNXM11; chebi:33019), HO7P2, charge -3, SMILES [H]OP(=O)([O-])OP(=O)([O-])[O-]
- a D-alanyl-[D-alanyl carrier protein] (MNXM1562794; metacycM:Charged-D-Ala-Carrier-Proteins), C17H31N4O9PS*2, charge 0, SMILES [*]N[C@@H](COP(=O)([O-])OCC(C)(C)[C@@H](O)C(=O)NCCC(=O)NCCSC(=O)[C@@H](C)[NH3+])C([*])=O
- AMP (MNXM728294; chebi:456215), C10H12N5O7P, charge -2, SMILES NC1=NC=NC2=C1N=CN2[C@@H]1O[C@H](COP(=O)([O-])[O-])[C@@H](O)[C@H]1O

The same reaction in each source database:
- MetaCyc: ATP + D-alanine + a holo [D-alanyl carrier protein] => a D-alanyl-[D-alanyl carrier protein] + AMP + diphosphate

Names: D-alanine--[D-alanyl-carrier protein] ligase
EC numbers: 6.2.1.54 (D-alanine--[D-alanyl-carrier protein] ligase)
Source identifiers: MetaCyc RXN-18014
MetaNetX MNXR121334
